# Pyrimidine biosynthesis

Organism: Bacteria and Archaea
Source: COG database 2024

Orthologous groups:
- AllB: Dihydroorotase or related cyclic amidohydrolase (COG0044; category nucleotide transport and metabolism; PDB 1J79)
- Ndk: Nucleoside diphosphate kinase (COG0105; category nucleotide transport and metabolism; PDB 1B4S)
- PyrD: Dihydroorotate dehydrogenase (COG0167; category nucleotide transport and metabolism; PDB 1GT8)
- PyrF: Orotidine-5'-phosphate decarboxylase (COG0284; category nucleotide transport and metabolism; PDB 1DBT)
- PyrC: Dihydroorotase (COG0418; category nucleotide transport and metabolism; PDB 2Y3D)
- PyrE: Orotate phosphoribosyltransferase (COG0461; category nucleotide transport and metabolism; PDB 4WML)
- PyrG: CTP synthase (UTP-ammonia lyase) (COG0504; category nucleotide transport and metabolism; PDB 1S1M)
- PyrH: Uridylate kinase (COG0528; category nucleotide transport and metabolism; PDB 2BND)
- PyrB: Aspartate carbamoyltransferase, catalytic subunit (COG0540; category nucleotide transport and metabolism; PDB 1NBE)
- Adk: Adenylate kinase or related kinase (COG0563; category nucleotide transport and metabolism; PDB 1AK2)
